superpathway of dimethylsulfone degradation

4 reactions in ModelSEED biochemistry, ordered through shared intermediates.

1. dimethylsulfone reductase (rxn16340): H2O + NAD + DMSO <=> NADH + H+ + Dimethyl sulfone. EC 1.8.1.17
2. RXN-9739.c (rxn25797): NADH + H+ + DMSO => H2O + NAD + Methyl sulfide. EC 1.6.98.-
3. dimethyl sulfide,NADH:oxygen oxidoreductase (rxn16628): NADH + O2 + H+ + Methyl sulfide => H2O + NAD + Formaldehyde + MTTL. EC 1.14.13.131
4. Methanethiol:oxygen oxidoreductase (rxn01350): H2O + O2 + MTTL => H2O2 + Formaldehyde + H+ + H2S. EC 1.8.3.4

Classes: Sulfur Compound Metabolism; Inorganic Nutrient Metabolism; Degradation/Utilization/Assimilation

Contains: dimethyl sulfide degradation I; dimethyl sulfone degradation; dimethyl sulfoxide degradation